Proposed Wzy-dependent biosynthetic pathway of E
Chemoenzymatic Synthesis of Bacterial Polysaccharide Repeating Unit-pyrophosphate-Undecaprenyl and Analogues. Lei Li, et al. Nat Protoc. ;11(7):1280-1298. PMC5953200, F1

Proposed Wzy-dependent biosynthetic pathway of E. coli O157 LPS. The biosynthesis is initiated with the formation of GlcNAc-PP-Und, which is later epimerized to GalNAc-PP-Und. Subsequently, the RU-PP-Und is assembled by three GTs (WbdN, WbdO and WbdP) and then translocated to the periplasmic face of the inner membrane by Wzx, where the repeating units are polymerized to form O-PS by Wzy in a block transfer mechanism that is regulated by Wzz. The last step includes WaaL catalyzed transfer of O-PS onto an individually synthesized Lipid A core structure to form the intact LPS.

Candidate Homo sapiens genes, from OCR of the figure and alias matching: COL14A1, GNE
